Ketogenic and ketolytic pathways in the liver and brain cells
Molecular Mechanisms of Neuroprotection by Ketone Bodies and Ketogenic Diet in Cerebral Ischemia and Neurodegenerative Diseases. Jiwon Jang, et al. Int J Mol Sci. 2024 Jan;25(1). PMC10779133, F1

Ketogenic and ketolytic pathways in the liver and brain cells. Ketogenesis primarily occurs in the mitochondria of hepatocytes with acetyl-CoA produced by β-oxidation of fatty acyl-CoA. This process proceeds through stepwise reactions catalyzed by acetoacetyl-CoA thiolase 1 (ACAT1), 3-hydroxy-methylglutaryl-CoA synthase 2 (HMGCS2), 3-hydroxy-methylglutaryl-CoA lyase (HMGCL), and β-hydroxybutyrate dehydrogenase 1 (BDH1). The resulting ketone bodies (KBs), acetoacetate (AcAc) and β-hydroxybutyrate (BHB), are released into circulating blood via monocarboxylic acid transporters (MCTs). After uptake into the brain via MCT1, ketolysis occurs in the mitochondria of brain neurons, where BHB oxidation to acetyl-CoA is catalyzed by BDH1, succinyl-CoA:3-oxoacid-CoA transferase (SCOT), and ACAT1. After conversion of acetyl-CoA to citrate by citrate synthase (CS), ATP is generated through the tricarboxylic acid (TCA) cycle and the electron transport chain (ETC). KBs are also produced in the mitochondria of brain astrocytes, as described in the hepatic ketogenic pathway, and are provided to neurons as an energy source

Possible Homo sapiens genes, matched automatically to the figure's text: ACAT1, HMGCS2, BDH1, HMGCL, CS
